MNXR145812: rbs_495

Reaction: nitrite (MNXM107) + 3 NADH (MNXM10) = NH4(+) (MNXM729302) + 3 NAD(+) (MNXM8) + H2O (WATER)
Not balanced or not checked.
Compounds:
- nitrite (MNXM107; chebi:16301), NO2, charge -1, SMILES O=N[O-]
- NADH (MNXM10; chebi:57945), C21H27N7O14P2, charge -2, SMILES NC(=O)C1=CN([C@@H]2O[C@H](COP(=O)([O-])OP(=O)([O-])OC[C@H]3O[C@@H](N4C=NC5=C4N=CN=C5N)[C@H](O)[C@@H]3O)[C@@H](O)[C@H]2O)C=CC1
- NH4(+) (MNXM729302; chebi:28938), H4N, charge 1, SMILES [H][N+]([H])([H])[H]
- NAD(+) (MNXM8; chebi:57540), C21H26N7O14P2, charge -1, SMILES NC(=O)C1=CC=C[N+]([C@@H]2O[C@H](COP(=O)([O-])OP(=O)([O-])OC[C@H]3O[C@@H](N4C=NC5=C4N=CN=C5N)[C@H](O)[C@@H]3O)[C@@H](O)[C@H]2O)=C1
- H2O (WATER; mnx:WATER), H2O, charge 0, SMILES [H]O[H]

The same reaction in each source database:
- ModelSEED rxn11161 (rbs_495): 3 NADH + 3 H+ + Nitrite = H2O + 3 NAD + NH3
